Pathway: dUMP biosynthesis
Organism: Avian adenovirus 8 (strain ATCC A-2A) (FAdV-8) (Fowl adenovirus 8)

Class: Pyrimidine metabolism

Sub-pathway: dUMP from dCTP (dUTP route)
Step 2 of 2: Deoxyuridine 5'-triphosphate nucleotidohydrolase, UniProt Q9YYS0, EC 3.6.1.23
  dUTP + H2O = dUMP + diphosphate + H(+) [RHEA:10248]
  Cofactors: Mg(2+)
  Function: This enzyme is involved in nucleotide metabolism: it produces dUMP, the immediate precursor of thymidine nucleotides and it decreases the intracellular concentration of dUTP so that uracil cannot be incorporated into DNA.
